hn
KEGG compound C00205
Also called: Light; Photon; hnu

## Reactions
  Retinal <=> Iodopsin + hn (R02128)
  Rhodopsin + hn <=> Bathorhodopsin (R02905)
  7-Dehydrocholesterol + hn <=> Vitamin D3 (R03311)
  Ergosterol + hn <=> Vitamin D2 (R03677)
  Latia luciferin + Reduced acceptor + 2 Oxygen <=> Oxidized Latia luciferin + hn + Formate + Acceptor + CO2 + H2O (R03907, EC 1.14.99.21)
  Photinus luciferin + Oxygen + ATP <=> Oxidized Photinus luciferin + hn + AMP + Diphosphate + CO2 (R04036, EC 1.13.12.7)
  Cypridina luciferin + Oxygen <=> Oxidized Cypridina luciferin + hn + CO2 (R04063, EC 1.13.12.6)
  Watasenia luciferin + Oxygen <=> Oxidized Watasenia luciferin + hn + CO2 (R04078, EC 1.13.12.8)
  Oplophorus luciferin + Oxygen <=> Oxidized Oplophorus luciferin + hn + CO2 (R07128, EC 1.13.12.13)
  2 H2O + 2 Plastoquinone + 4 hn <=> Oxygen + 2 Plastoquinol (R09503, EC 1.10.3.9)
  Reduced plastocyanin + Oxidized ferredoxin + hn <=> Oxidized plastocyanin + Reduced ferredoxin (R09542, EC 1.97.1.12)
  Dinoflagellate luciferin + Oxygen <=> Oxidized dinoflagellate luciferin + H2O + hn (R09571, EC 1.13.12.18)
  Long-chain aldehyde + Reduced FMN + Oxygen <=> Long-chain fatty acid + hn + FMN + H2O (R10551, EC 1.14.14.3)
  Long-chain fatty acid + hn <=> Long-chain alkane + CO2 (R11915, EC 4.1.1.106)

## Cross-references
  PubChem: 3505
  NIKKAJI: J471.345A
